PREP (prolyl endopeptidase)
Signalling relations curated in SPIKE. Organism: Homo sapiens.

- Interacts with: TRAF6 (Y2H) [PMID 17145710]; HLA-B (Y2H) [PMID 17145710]; PRKAB1 (Y2H) [PMID 17145710]